Schematic overview of estradiol-mediated genomic signaling pathway via ERA/B and rapid nongenomic signaling pathways via GPER, Gq-mER, and membrane subpopulation mERA/B
G Protein-Coupled Estrogen Receptor in Energy Homeostasis and Obesity Pathogenesis. Haifei Shi, et al. Prog Mol Biol Transl Sci. ;114:193-250. PMC3632385, F2

Schematic overview of estradiol-mediated genomic signaling pathway via ERα/β and rapid nongenomic signaling pathways via GPER, Gq-mER, and membrane subpopulation mERα/β.

Text mining of the figure suggests these Homo sapiens genes: EGF, EGFR, SRC
